Reaction: 2-C-methyl-D-erythritol 2,4-cyclic diphosphate (MNXM1168) + Ferredoxin (reduced form 4:2) (MNXM145542) = 1-hydroxy-2-methyl-2-(E)-butenyl 4-diphosphate (MNXM1370497) + Ferredoxin (oxidized form 4:2) (MNXM145541) + H2O (WATER)
Not balanced or not checked.
Compounds:
- 2-C-methyl-D-erythritol 2,4-cyclic diphosphate (MNXM1168; chebi:58483), C5H10O9P2, charge -2, SMILES C[C@@]1(CO)OP(=O)([O-])OP(=O)([O-])OC[C@H]1O
- Ferredoxin (reduced form 4:2) (MNXM145542; biggM:fdxr_42)
- 1-hydroxy-2-methyl-2-(E)-butenyl 4-diphosphate (MNXM1370497; biggM:h2mb4p), C5H10O8P2, charge -2, SMILES CC(=CCOP(=O)([O-])OP(=O)([O-])O)CO
- Ferredoxin (oxidized form 4:2) (MNXM145541; biggM:fdxo_42)
- H2O (WATER; mnx:WATER), H2O, charge 0, SMILES [H]O[H]

The same reaction in each source database:
- BiGG: 1-hydroxy-2-methyl-2-(E)-butenyl 4-diphosphate + H2O H2O + Ferredoxin (oxidized form 4:2) = 2-C-methyl-D-erythritol 2,4-cyclodiphosphate + H+ + Ferredoxin (reduced form 4:2)

Names: 2C-methyl-D-erythritol 2,4 cyclodiphosphate dehydratase

Source identifiers: BiGG MECDPDH4
MetaNetX MNXR101449
